Target: XRCC5
Organism: Homo sapiens
Identifier: P13010
Protein name: DNA repair protein Ku80

Regulation collected from pathway and interaction resources:
PRKDC (DNA-dependent protein kinase catalytic subunit) acts on XRCC5 [BioGRID, DIP, HINT, HPRD, InnateDB, IntAct, LMPID, Lit-BM-17, NetworKIN, PhosphoPoint, PhosphoSite, SPIKE, Sparser, Wang, dbPTM, iPTMnet, phosphoELM; PMID 20023628, 28154079, 9312071, 10446239, 10750018, 15758953, 15941674, 17308091, 19303849, 20085707, 26496610, 28840859, 33077952, 33385326, 33854234, 34352203, 34936881, 35271311, 36604499, 37256947, 37256950, 37311458, 10207052, 24098118, 20711232, 10026262, 17570479, 12393188, 15520013, 16857680, 21679440, 22404984, 18285803]
ATM (Serine-protein kinase ATM) acts on XRCC5 [ACSN, HPRD, PhosphoPoint; PMID 11850621, 11877377, 12607003, 15279786, 15459660, 15964794, 16163361, 16531125, 17303408, 17660363, 18006705, 18087292, 18583988, 18584027, 18590585, 18678890, 18809224, 19772495, 19793801, 20723763, 21376743, 22743550, 23847781, 24050180, 7575488, 9407949, 9488723, 15758953]
NBN (Nibrin) acts on XRCC5 [ACSN, HPRD; PMID 11850621, 11877377, 12607003, 15279786, 15459660, 15964794, 16163361, 16531125, 17303408, 17660363, 18006705, 18087292, 18583988, 18584027, 18590585, 18678890, 18809224, 19772495, 19793801, 20723763, 21376743, 22743550, 23847781, 24050180, 7575488, 9407949, 9488723, 15758953]
ATR (Serine/threonine-protein kinase ATR) acts on XRCC5 [HPRD, PhosphoPoint; PMID 15758953]
TYK2 (Non-receptor tyrosine-protein kinase TYK2) acts on XRCC5 [HPRD, PhosphoPoint; PMID 10673353]
Signalling regulators without a cited paper, each activates XRCC5: CLK3 [Wang]
FOXP3 (Forkhead box protein P3) regulates transcription of XRCC5 [HTRIdb; PMID 20554955]
hsa-miR-526b targets the mRNA of XRCC5 [ncRDeathDB; PMID 25596743]
hsa-miR-526b* targets the mRNA of XRCC5 [ncRDeathDB; PMID 25596743]
Small molecules without a cited paper, each acts on XRCC5: 5426 [CancerDrugsDB]
Phosphorylation at Ser577 by PRKDC [KEA, PhosphoSite, dbPTM, phosphoELM; PMID 10026262, 15941674]
Phosphorylation at Ser580 by PRKDC [KEA, PhosphoSite, dbPTM, phosphoELM; PMID 10026262, 15941674, 17570479]
Phosphorylation at Thr715 by PRKDC [KEA, PhosphoSite, Sparser, phosphoELM; PMID 10026262, 15941674]
Binding partners, no direction known: APLF [HINT, IntAct, Lit-BM-17, SPIKE; PMID 17396150, 20098424, 23178593, 30291363, 33961781, 26186194]; AR [HPRD, NetPath; PMID 15640154]; CDH1 [Lit-BM-17, SPIKE; PMID 16212417, 17145710]; DCLRE1C [HINT, Wang; PMID 34936881]; HOXB7 [IntAct, SPIKE; PMID 17308091]; HSF1 [BioGRID, HPRD; PMID 9325337]; LIG4 [HINT, Wang; PMID 31548606, 33854234, 34352203, 37256947, 37256950, 37311458]; MAP2K4 [SPIKE; PMID 16319174]; MAPK8 [SPIKE; PMID 16319174]; PARP1 [HINT, HPRD, SPIKE; PMID 10400681, 14734561, 16490787, 17283121, 20085707, 21575865, 35271311, 17145710]; PCNA [HINT, HPRD; PMID 12171929, 12393188]; PPM1G [HINT, IntAct; PMID 28330616, 35271311]; RBM14 [HPRD, SPIKE; PMID 11443112, 16713569]; TCF7L2 [HINT, SPIKE; PMID 17283121, 30833792, 17145710]; TERF2IP [HINT, HPRD, SPIKE; PMID 15100233, 15383534, 17145710]; TERT [HPRD, Wang; PMID 12377759]; WRN [BioGRID, HINT, HPRD, SPIKE; PMID 11328876, 10783163, 10880505, 12177300, 14734561, 26496610, 17145710]; XRCC5 [HINT, HPRD; PMID 10750018, 12519782, 30291363]; XRCC6 [BioGRID, HINT, HPRD, HuRI, InnateDB, IntAct, Lit-BM-17, MPPI, SPIKE, Wang; PMID 10207052, 11493912, 17159921, 18809223, 21454661, 30585729, 9813006, 10219089, 10446239, 10750018, 10783163, 11196700, 12145306, 12519782, 16713581, 17283121, 17308091, 21070772, 22451927, 25574025, 26496610, 28840859, 30291363, 33077952, 33385326, 33511782, 33854234, 33961781, 34352203, 34936881, 36400800, 36604499, 37256947, 37256950, 37311458, 37870477, 7699019, 8702520, 24098118, 30021884, 32296183, 10757784, 10984620, 15023334, 15367688, 15520013, 15910003, 19118032, 19177010, 19906305, 21172662, 21679440, 9488451, 17145710]

Intercellular roles and location: ecm, extracellular, intracellular
NetPath pathways: Androgen receptor (AR)